Reaction: 1-phosphatidyl-1D-myo-inositol 3,4,5-trisphosphate(7-) (MNXM726371) + H2O (WATER) = 1-phosphatidyl-1D-myo-inositol 3,5-bisphosphate(5-) (MNXM731565) + phosphate (MNXM9)
Not balanced or not checked.
Compounds:
- 1-phosphatidyl-1D-myo-inositol 3,4,5-trisphosphate(7-) (MNXM726371; biggM:pail345p_cho)
- H2O (WATER; mnx:WATER), H2O, charge 0, SMILES [H]O[H]
- 1-phosphatidyl-1D-myo-inositol 3,5-bisphosphate(5-) (MNXM731565; biggM:pail35p_cho)
- phosphate (MNXM9; chebi:43474), HO4P, charge -2, SMILES [H]OP(=O)([O-])[O-]

The same reaction in each source database:
- BiGG: Phosphate + 1-phosphatidyl-1D-myo-inositol 3,5-bisphosphate(5-) = H2O H2O + 1-phosphatidyl-1D-myo-inositol 3,4,5-trisphosphate(7-)

Names: RE3268

Source identifiers: BiGG RE3268R
MetaNetX MNXR103860
